PLXNB1 (plexin B1)
Signalling relations curated in SPIKE. Organism: Homo sapiens.

Interacts with: SEMA4A [PMID 17318185]; RND3 (Y2H) [PMID 14732713, 17145710]; RND1 (Y2H) [PMID 12730235, 14732713, 17145710]; MST1R (IP) [PMID 15184888]; SLTM [PMID 12198496]; MET (IP) [PMID 12198496]